EC 7.1.1.2: NADH:ubiquinone reductase (H+-translocating) (BRENDA) (part 12 of 12)

Protein in Escherichia coli BW25113: mutant derivative of strain BW25113 from which the nuo operon is deleted by genomic replacement [Steimle 2011]
Natural substrates and products in Escherichia coli BW25113: NADH + ubiquinone + 6 H+[side 1] -> NAD+ + ubiquinol + 7 H+[side 2] [Steimle 2011]

Protein in Yarrowia lipolytica PIPO: nugm (Q9UUU0) (NUGM, 30-kDa subunit of complex I) [Siebels 2016]
Substrates and products in Yarrowia lipolytica PIPO: NADH + n-decylubiquinone + 5 H+[side1] -> NAD+ + n-decylubiquinol + 4 H+[side2] [Siebels 2016]

Protein in Mammalia: studied in [Bazil 2014]
Substrates and products in Mammalia: computational model of mammalian complex I for catalysis. The fully reduced FMN and semiquinone are the primary sources of superoxide, and the iron-sulfur cluster N2 produces none. The FMN radical only produces reactive oxygen species when the quinone reductase site is blocked. Reaxtive oxygen species generation is maximized during reverse electron transport with both the FMN and semiquinone producing similar amounts of superoxide. The model successfully predicts the increase in reactive oxygen species generation when the membrane potential is high and matrix pH is alkaline [Bazil 2014]

Protein in Escherichia coli DH5alpha: studied in [Deris 2014]
Substrates and products in Escherichia coli DH5alpha: NADH + ubiquinone-1 + 5 H+[side 1] -> NAD+ + ubiquinol-1 + 4 H+[side 2] [Deris 2014]

Protein in Mus musculus C57/Bl: C57/Bl mice [Behrouz 2007]

Protein in Mycobacterium tuberculosis H37RV (ATCC 25618): studied in [Miller 2010]

Protein in Acinetobacter baumannii ATCC 19606 / Klebsiella pneumoniae ATCC 13883: studied in [Deris 2014]

Protein in Arabidopsis thaliana Heynh: ND1 (P92558) [Lee 2017]

References:
[Behrouz 2007] Behrouz, B.; Drolet, R.E.; Sayed, Z.A.; Lookingland, K.J.; Goudreau, J.L. Unique responses to mitochondrial complex I inhibition in tuberoinfundibular dopamine neurons may impart resistance to toxic insult (2007), Neuroscience, 147, 592-598.
[Miller 2010] Miller, J.L.; Velmurugan, K.; Cowan, M.J.; Briken, V. The type I NADH dehydrogenase of Mycobacterium tuberculosis counters phagosomal NOX2 activity to inhibit TNF-alpha-mediated host cell apoptosis (2010), PLoS Pathog., 6, e1000864.
[Steimle 2011] Steimle, S.; Bajzath, C.; Doerner, K.; Schulte, M.; Bothe, V.; Friedrich, T. Role of subunit NuoL for proton translocation by respiratory complex I (2011), Biochemistry, 50, 3386-3393.
[Siebels 2016] Siebels, I.; Droese, S. Charge translocation by mitochondrial NADH ubiquinone oxidoreductase (complex I) from Yarrowia lipolytica measured on solid-supported membranes (2016), Biochem. Biophys. Res. Commun., 479, 277-282 .
[Bazil 2014] Bazil, J.N.; Pannala, V.R.; Dash, R.K.; Beard, D.A. Determining the origins of superoxide and hydrogen peroxide in the mammalian NADH ubiquinone oxidoreductase (2014), Free Radic. Biol. Med., 77, 121-129 .
[Deris 2014] Deris, Z.Z.; Akter, J.; Sivanesan, S.; Roberts, K.D.; Thompson, P.E.; Nation, R.L.; Li, J.; Velkov, T. A secondary mode of action of polymyxins against Gram-negative bacteria involves the inhibition of NADH-quinone oxidoreductase activity (2014), J. Antibiot., 67, 147-151 .
[Lee 2017] Lee, K.; Han, J.H.; Park, Y.I.; Colas des Francs-Small, C.; Small, I.; Kang, H. The mitochondrial pentatricopeptide repeat protein PPR19 is involved in the stabilization of NADH dehydrogenase 1 transcripts and is crucial for mitochondrial function and Arabidopsis thaliana development (2017), New Phytol., 215, 202-216 .